A KEGG ortholog group

Functional classification
* KEGG Orthology (KO) > Brite Hierarchies > Protein families: signaling and cellular processes > Prokaryotic defense system
* Prokaryotic defense system > CRISPR-Cas system > Type I CRISPR-Cas system > Subtype I-E factors

Name of this ortholog: CRISPR system Cascade subunit CasA
KEGG ortholog K19123
Symbol: casA, cse1

Genes in model organisms
* Escherichia coli K-12 MG1655: casA

References
* Nam KH et al. Nucleic acid binding surface and dimer interface revealed by CRISPR-associated CasB protein structures. FEBS Lett 586:3956-61 (2012) doi:10.1016/j.febslet.2012.09.041
